# PILRB
Organism: Homo sapiens
Protein name: Paired immunoglobulin-like type 2 receptor beta

Receptors in cell-cell communication lists:
1. EPHA10 (Ephrin type-A receptor 10): listed by Cellinker (via LIANA)
2. ILDR1 (Immunoglobulin-like domain-containing receptor 1): listed by Cellinker (via LIANA)